Organism: Arabidopsis thaliana
Source: PlantGSEA

Genes (47):
- ADS1 (delta 9 desaturase 1)
- EARLI1 (Bifunctional inhibitor/lipid-transfer protein/seed storage 2S albumin superfamily protein)
- AT2G47550 (Plant invertase/pectin methylesterase inhibitor superfamily)
- EFE (ethylene-forming enzyme)
- AT1G05020 (ENTH/ANTH/VHS superfamily protein)
- RTE1 (protein REVERSION-TO-ETHYLENE SENSITIVITY-like protein (DUF778))
- AT4G17200 (F-box and associated interaction domains-containing protein)
- CYP718 (cytochrome P450, family 718)
- AT5G38930 (RmlC-like cupins superfamily protein)
- WRKY45 (WRKY DNA-binding protein 45)
- GSTU4 (glutathione S-transferase tau 4)
- AT5G02760 (Protein phosphatase 2C family protein)
- ORS1 (ORGAN SIZE-like protein)
- EXPA12 (expansin 12)
- AT1G76470 (NAD(P)-binding Rossmann-fold superfamily protein)
- AT5G17780 (alpha/beta-Hydrolases superfamily protein)
- ERF11 (ERF domain protein 11)
- AT5G55620 (uncharacterized protein)
- AT2G39980 (HXXXD-type acyl-transferase family protein)
- AT1G49570 (Peroxidase superfamily protein)
- IAGLU (indole-3-acetate beta-D-glucosyltransferase)
- PRP1 (proline-rich protein 1)
- AT1G72290 (Kunitz family trypsin and protease inhibitor protein)
- AT5G20820 (SAUR-like auxin-responsive protein family)
- AT5G40590 (Cysteine/Histidine-rich C1 domain family protein)
- LOG5 (Putative lysine decarboxylase family protein)
- AT5G50335 (uncharacterized protein)
- AT5G18470 (Curculin-like (mannose-binding) lectin family protein)
- AT3G51400 (hypothetical protein (DUF241))
- AT2G17880 (Chaperone DnaJ-domain superfamily protein)
- ERF1 (ethylene response factor 1)
- AT4G12410 (SAUR-like auxin-responsive protein family)
- CYP78A7 (cytochrome P450, family 78, subfamily A, polypeptide 7)
- SYP72 (syntaxin of plants 72)
- GH9B12 (glycosyl hydrolase 9B12)
- AT2G34610 (cotton fiber protein)
- AT5G59540 (2-oxoglutarate (2OG) and Fe(II)-dependent oxygenase superfamily protein)
- AT1G19900 (glyoxal oxidase-related protein)
- AT2G22880 (VQ motif-containing protein)
- BCA3 (beta carbonic anhydrase 3)
- VOZ1 (vascular plant one zinc finger protein)
- AT5G19890 (Peroxidase superfamily protein)
- BMY3 (beta-amylase 3)
- AT1G50110 (D-aminoacid aminotransferase-like PLP-dependent enzymes superfamily protein)
- CDR1 (Eukaryotic aspartyl protease family protein)
- AT5G03310 (SAUR-like auxin-responsive protein family)
- AT1G25320 (Leucine-rich repeat protein kinase family protein)

Gene list: OLMEDO_ETHYLENE_UP
Induced transcripts(top 50) by ethylene (Table  S3 PubmedID:16920797)
Collection: Literature
